Peptidoglycan recycling in Caldanaerobacter subterraneus subsp. tengcongensis (strain DSM 15242 / JCM 11007 / NBRC 100824 / MB4) (Thermoanaerobacter tengcongensis)

Class: Cell wall biogenesis

Member: Anhydro-N-acetylmuramic acid kinase, gene anmK (TTE0217), UniProt Q8RD30, EC 2.7.1.170
  1,6-anhydro-N-acetyl-beta-muramate + ATP + H2O = N-acetyl-D-muramate 6-phosphate + ADP + H(+) [RHEA:24952]
  Function: Catalyzes the specific phosphorylation of 1,6-anhydro-N-acetylmuramic acid (anhMurNAc) with the simultaneous cleavage of the 1,6-anhydro ring, generating MurNAc-6-P. Is required for the utilization of anhMurNAc either imported from the medium or derived from its own cell wall murein, and thus plays a role in cell wall recycling.
  Evidence for the pathway: by sequence model
